Reaction: H2O + O2 + 5-Hydroxyindoleacetaldehyde <-> O2 + 5-Hydroxyindoleacetate (SABIO-RK)